IFNA8
Organism: Homo sapiens
Identifier: P32881
Protein name: Interferon alpha-8

Regulation collected from pathway and interaction resources:
Signalling regulators without a cited paper, each activates IFNA8: IRF7 [Wang]
ELF4 (ETS-related transcription factor Elf-4) induces transcription of IFNA8 [CytReg; PMID 24185615]
IRF5 (Interferon regulatory factor 5) induces transcription of IFNA8 [CytReg; PMID 12138184]
IRF7 (Interferon regulatory factor 7) induces transcription of IFNA8 [CytReg; PMID 19349300]

Intercellular roles and location: extracellular, intracellular, ligand, secreted